A KEGG ortholog group

[Functional classification]
  KEGG Orthology (KO) > Brite Hierarchies > Protein families: genetic information processing > Transcription factors
  Transcription factors > Eukaryotic type > Helix-turn-helix > Homeo domain TALE

Name of this ortholog: homeobox protein PKNOX
KEGG ortholog K24891
Symbol: PKNOX

[Genes in model organisms]
  Homo sapiens (human): PKNOX1, PKNOX2
  Mus musculus (house mouse): Pknox1, Pknox2
  Rattus norvegicus (rat): Pknox1, Pknox2
  Danio rerio (zebrafish): pknox1.2, pknox2, pknox1.1

[References]
  Chen H et al. Cloning of a novel homeobox-containing gene, PKNOX1, and mapping to human chromosome 21q22.3. Genomics 41:193-200 (1997) PMID:9143494
